# Valine, leucine and isoleucine biosynthesis (pae00290)

Organism: Pseudomonas aeruginosa PAO1
Source: PAMDB

## Proteins
2-isopropylmalate synthase (leuA, PA3792); 3-isopropylmalate dehydratase large subunit (leuC, PA3121); 3-isopropylmalate dehydratase small subunit (leuD, PA3120); 3-isopropylmalate dehydrogenase (leuB, PA3118); Acetolactate synthase isozyme 3 large subunit (ilvI, PA4696); Acetolactate synthase isozyme 3 small subunit (ilvH, PA4695); Branched-chain-amino-acid aminotransferase (ilvE, PA5013); Dihydroxy-acid dehydratase (ilvD, PA0353); Isoleucyl-tRNA synthetase (ileS, PA4560); Ketol-acid reductoisomerase (ilvC, PA4694); Leucyl-tRNA synthetase (leuS, PA3987); Pyruvate dehydrogenase E1 component (aceE, PA5015); Threonine dehydratase biosynthetic (ilvA, PA1326); Uncharacterized aminotransferase yfbQ (yfbQ, PA2828); Valyl-tRNA synthetase (valS, PA3834)

## Metabolites
(R) 2,3-Dihydroxy-3-methylvalerate; (R)-2,3-Dihydroxy-isovalerate; (R)-3-Hydroxy-3-methyl-2-oxopentanoate; (S)-2-Acetolactate; 2,3-Dihydroxyisovaleric acid; 2-Aceto-2-hydroxy-butyrate; 2-Acetolactate; 2-Aminobut-2-enoate; 2-Isopropyl-3-oxosuccinate; 2-Isopropylmalic acid; 2-Keto-3-methyl-valerate; 2-Ketobutyric acid; 3-Carboxy-3-hydroxy-isocaproate; 3-Hydroxy-3-methyl-2-oxobutanoic acid; 3-Isopropylmalate; 3-Methyl-2-oxovaleric acid; Acetyl-CoA; Adenosine monophosphate; Adenosine triphosphate; Ammonia; Carbon dioxide; Coenzyme A; D-Erythro-3-Methylmalate; Hydrogen ion; Isopropylmaleate; Ketoleucine; L-Alanine; L-Glutamate; L-Isoleucine; L-Leucine; L-Threonine; L-Valine; L-Valyl-tRNA(Val); NAD; NADH; NADP; NADPH; Pyrophosphate; Pyruvic acid; Water; a-Ketoisovaleric acid; alpha-Ketoglutarate; alpha-Ketoisovaleric acid